Plasma bioscience for medicine, agriculture and hygiene applications
Plasma bioscience for medicine, agriculture and hygiene applications. Eun Ha Choi, et al. J Korean Phys Soc. 2022;80(8):817-851. PMC8895076, F33

Schematic diagram for plasma effects on precursor cells for osteogenic differentiation through FOXO pathway stimulated by p38 signaling
